Chorismate biosynthesis in Clostridium perfringens (strain ATCC 13124 / DSM 756 / JCM 1290 / NCIMB 6125 / NCTC 8237 / Type A)

Class: Metabolic intermediate biosynthesis

Sub-pathway: chorismate from D-erythrose 4-phosphate and phosphoenolpyruvate
Step 2 of 7: 3-dehydroquinate synthase, gene aroB (CPF_0688), UniProt Q0TTA0, EC 4.2.3.4
  7-phospho-2-dehydro-3-deoxy-D-arabino-heptonate = 3-dehydroquinate + phosphate [RHEA:21968]
  Cofactors: Co(2+), Zn(2+), NAD(+)
  Location: Cytoplasm
  Evidence for the pathway: by sequence model
Step 3 of 7: 3-dehydroquinate dehydratase, gene aroQ (CPF_0695), UniProt Q0TT93, EC 4.2.1.10
  3-dehydroquinate = 3-dehydroshikimate + H2O [RHEA:21096]
  Evidence for the pathway: by sequence model
Step 4 of 7: Shikimate dehydrogenase (NADP(+)), gene aroE (CPF_0693), UniProt Q0TT95, EC 1.1.1.25
  shikimate + NADP(+) = 3-dehydroshikimate + NADPH + H(+) [RHEA:17737]
  Evidence for the pathway: by sequence model
Step 6 of 7: 3-phosphoshikimate 1-carboxyvinyltransferase, gene aroA (CPF_0689), UniProt Q0TT99, EC 2.5.1.19
  3-phosphoshikimate + phosphoenolpyruvate => 5-O-(1-carboxyvinyl)-3-phosphoshikimate + phosphate [RHEA:21256]
  Location: Cytoplasm
  Evidence for the pathway: by sequence model
